Reaction catalysed:
- protopine + reduced [NADPH--hemoprotein reductase] + O2 = 6-hydroxyprotopine + oxidized [NADPH--hemoprotein reductase] + H2O + H(+)
Rhea reactions: protopine + reduced [NADPH--hemoprotein reductase] + O2 = 6-hydroxyprotopine + oxidized [NADPH--hemoprotein reductase] + H2O + H(+) (RHEA:22644)
Cofactors recorded on its proteins: heme (2)
Pathways recorded on its proteins:
- Alkaloid biosynthesis (2)

Swiss-Prot proteins (2 in 2 organisms):
- Eschscholzia californica (California poppy): CYP82N2v2 (F2Z9C1)
- Papaver somniferum (Opium poppy): CYP82N3 (L7X0L7)

This is EC 1.14.14.98, protopine 6-monooxygenase.
Other names: CYP82N2; protopine 6-hydroxylase
Class: Oxidoreductases (EC 1.-.-.-) > Acting on paired donors, with incorporation or reduction of molecular oxygen. The oxygen incorporated need not be derived from O2 (EC 1.14.-.-) > With reduced flavin or flavoprotein as one donor, and incorporation of one atom of oxygen (EC 1.14.14.-)
Comments:
- A cytochrome P450 (heme-thiolate) protein involved in benzophenanthridine alkaloid synthesis in higher plants.
- Formerly EC 1.14.13.55.
